Tryptophan metabolism in Escherichia coli
Subsystem of Escherichia_coli_MG1655_HMOs (BioModels MODEL2405300001), a genome-scale metabolic model of Escherichia coli. It holds 7 reactions and 7 genes.
The model assigns no subsystems; reactions are grouped by the KEGG pathway of their KEGG reaction, so a group may be only a fragment of its pathway.

- H2O + L-Tryptophan ⇌ Indole + Ammonium + Pyruvate in the cytosol. Tryptophanase (L-tryptophan) (EC 4.1.99.1), encoded by NP_418164.4.
- 2-Oxoglutarate + L-Tryptophan ⇌ L-Glutamate + Indolepyruvate in the cytosol. Tryptophan transaminase (EC 2.6.1.27), encoded by NP_418478.1.
- 2 Acetyl-CoA ⇌ Acetoacetyl-CoA + CoA in the cytosol. Acetyl-CoA C-acetyltransferase (EC 2.3.1.9), encoded by NP_416728.1 or NP_416844.1 or YP_026272.1.
- Acetoacetyl-CoA + H+ + NADH ⇌ (S)-3-Hydroxybutanoyl-CoA + NAD+ in the cytosol. 3-hydroxyacyl-CoA dehydrogenase (acetoacetyl-CoA) (EC 1.1.1.35), encoded by NP_416843.1 or NP_418288.1.
- (S)-3-Hydroxybutanoyl-CoA ⇌ Crotonoyl-CoA + H2O in the cytosol. 3-hydroxyacyl-CoA dehydratase (3-hydroxybutanoyl-CoA) (EC 4.2.1.150, 4.2.1.17, 4.2.1.55), encoded by NP_416843.1 or NP_418288.1.
- (S)-3-Hydroxybutanoyl-CoA + NAD+ → Acetoacetyl-CoA + H+ + NADH in the cytosol. 3-hydroxyacyl-CoA dehydrogenase (acetoacetyl-CoA) (EC 1.1.1.35), encoded by NP_416843.1 or NP_418288.1.
- Acetoacetyl-CoA + CoA → 2 Acetyl-CoA in the cytosol. 3-ketoacyl-CoA thiolase (EC 2.3.1.9), encoded by NP_416844.1 or YP_026272.1.

Genes: NP_416728.1, NP_416844.1, YP_026272.1, NP_416843.1, NP_418288.1, NP_418164.4, NP_418478.1